5-phospho-alpha-D-ribose 1-diphosphate biosynthesis in Gloeobacter violaceus (strain ATCC 29082 / PCC 7421)

Class: Metabolic intermediate biosynthesis

Sub-pathway: 5-phospho-alpha-D-ribose 1-diphosphate from D-ribose 5-phosphate (route I)
Step 1 of 1: Ribose-phosphate pyrophosphokinase, gene prs (gll0901), UniProt Q7NM67, EC 2.7.6.1
  D-ribose 5-phosphate + ATP = 5-phospho-alpha-D-ribose 1-diphosphate + AMP + H(+) [RHEA:15609]
  Cofactors: Mg(2+)
  Location: Cytoplasm
  Evidence for the pathway: by sequence model
